2-hexynyladenosine-5'-N-ethylcarboxamide
Rattus norvegicus, Comparative Toxicogenomics Database, MeSH C076864

2-hexynyladenosine-5'-N-ethylcarboxamide results in increased expression of protein:
- Ren (PMID 9300315)

Interactions in context:
- Atenolol inhibits the reaction [2-hexynyladenosine-5'-N-ethylcarboxamide results in increased expression of REN protein] (PMID 9300315)
- spirapril promotes the reaction [2-hexynyladenosine-5'-N-ethylcarboxamide results in increased expression of REN protein] (PMID 9300315)

Effects on cell and tissue processes:
- 2-hexynyladenosine-5'-N-ethylcarboxamide results in decreased regulation of blood pressure, in Cardiovascular System (PMID 9300315)
- spirapril promotes the reaction [2-hexynyladenosine-5'-N-ethylcarboxamide results in decreased regulation of blood pressure], in Cardiovascular System (PMID 9300315)
- 2-hexynyladenosine-5'-N-ethylcarboxamide results in increased regulation of heart rate, in Heart (PMID 9300315)
- Atenolol inhibits the reaction [2-hexynyladenosine-5'-N-ethylcarboxamide results in increased regulation of heart rate], in Heart (PMID 9300315)
